RHOT1 (ras homolog family member T1)
Homo sapiens, PhosphoSitePlus regulatory sites

Protein type: EC 3.6.5.-; G protein; G protein, monomeric; G protein, monomeric, Rho; Hydrolase; Membrane protein, integral; Mitochondrial
UniProt: Q8IXI2

Modified sites with a known effect (6):
- K153 ubiquitylation: ECSAKNLkNISELFY | domain Ras | function: protein degradation; intracellular localization | process: autophagy, induced | note: induces mitophagy by recruiting Parkin to mitochondria | PMID 34152608
- S156 phosphorylation: AKNLKNIsELFYYAQ | domain Ras | function: protein degradation | process: autophagy, induced | note: induces mitophagy; arrest of mitochondrial motility | PMID 22078885; 35455950
- K182 ubiquitylation: CPEEKEMkPACIKAL | function: protein degradation; intracellular localization | process: autophagy, induced | note: induces mitophagy by recruiting Parkin to mitochondria | PMID 34152608
- K187 ubiquitylation: EMKPACIkALTRIFK | function: protein degradation; intracellular localization | process: autophagy, induced | note: induces mitophagy by recruiting Parkin to mitochondria | PMID 34152608
- K194 ubiquitylation: KALTRIFkISDQDND | function: protein degradation; intracellular localization | process: autophagy, induced | note: induces mitophagy by recruiting Parkin to mitochondria | PMID 34152608
- K572 ubiquitylation: PSKDIFVkLTTMAMY | function: protein degradation; intracellular localization | process: autophagy, induced | note: induces mitophagy by recruiting Parkin to mitochondria | PMID 34152608
